Selective Oxidations Using a Cytochrome P450 Enzyme Variant Driven with Surrogate Oxygen Donors and Light
PMC9541349
